Reaction: H+ + NADPH + m-Fluorobenzaldehyde <-> NADP+ + m-Fluorobenzyl alcohol (SABIO-RK)